Organism: Bacillus subtilis 168
Source: DBTBS 4.1

Genes; Synonyms; Direction; Genome position; function, COG ID and conserved groups, where given
pdhA; aceA; +; 1528326..1529441; COG1071C; pdhA-BAC pdhA-STA aceA-BAC
pdhB; +; 1529445..1530422; COG0022C
pdhC; +; 1530537..1531865; COG0508C; pdhC-BAC
pdhD; citL; +; 1531870..1533282; COG1249C
Operon evidence: Northern blotting (5.2 kb transcript)
Reference: Hemila H, et al. (1990), Gao H, et al. (2002)
Comments: Hemila also found a 2.8 kb pdhCD and a 1.7 kb monocistronic transcript. However, Gao et al. note that promoters were found in front of pdhA and pdhC only; no promoter was found in front of pdhD.
Binding factor
Regulation; Location; Absolute position; Binding seq.(cis-element); Experimental evidence
SigA; Promoter; -64:+12; 1528191..1528266; AAGGTTTTGGCAAACTGGGGATCGGCTAAAATATAATACGACTTACTGCTGATACTTTAGGGTACCCTAAGTTTGT
Gao H, et al. (2002): NB PE Hemila H, et al. (1990): NB
SigA; Promoter; -70:+8; 1530383..1530460; AGACGTTCTTGAAACAGCAAGAAAAGTGCTTGAATTTTAATCAAACTGCATAATCGAGAGGGAAGATGAACGTTTTCC
Gao H, et al. (2002): NB PE Hemila H, et al. (1990): NB
Terminator sequence; Absolute position; Position from stop codon; Free energy [kcal/mol]
Downstream of
AAAAACAGCCCCGCTTTGAGCGAGGGCTGTTTTTTTATTTTGAC >>>>>>>>>> <<<<<<<<<<<
pdhD

Regulated operon: pdhABCD
